# TBCE-TBCB-tubulin(alpha) complex

Organism: Homo sapiens
Source: CORUM
Cell line: HEK293T cells
Purification: molecular sieving
Reference: PMID 28126905

Since the authors did not specify tubulin-alpha, we used Tubulin alpha-1A chain (Q71U36).

Subunits (3):
- TBCB (tubulin folding cofactor B): Tubulin-folding cofactor B
- TUBA1A (tubulin alpha 1a): Tubulin alpha-1A chain
- TBCE (tubulin folding cofactor E): Tubulin-specific chaperone E

Functions: microtubule cytoskeleton organization
